SGSH
Organism: Homo sapiens

Complexes listed under this subunit:
1. SGSH x2 [PDB; PDB:4miv, PDB:4mhx]